Geranoyl-CoA (cpd01317) in ModelSEED biochemistry

formula C31H46N7O17P3S, charge -4, mass 914.0; SMILES CC(C)=CCC/C(C)=C\C(=O)SCCNC(=O)CCNC(=O)[C@H](O)C(C)(C)COP(=O)([O-])OP(=O)([O-])OC[C@H]1O[C@@H](n2cnc3c(N)ncnc32)[C@H](O)[C@@H]1OP(=O)([O-])[O-]; InChIKey FWLPCGPDGSQPGT-RWOXWOGGSA-J

Synonyms: cis-Geranyl-CoA

KEGG C01920

Formed in:
- A + Citronellyl-CoA <=> Geranoyl-CoA + AH2 (rxn07878, EC 1.3.99.-)
- trans-Geranyl-CoA <=> Geranoyl-CoA (rxn07887, EC 5.2.1.-)
Consumed in:
- ATP + H2CO3 + Geranoyl-CoA <=> ADP + Phosphate + H+ + Isohexenyl-glutaconyl-CoA (rxn02497, EC 6.4.1.5)